Pathway figure: Mechanisms by which AEG-1 induces MASH
Paper: Astrocyte Elevated Gene-1/Metadherin (AEG-1/MTDH): A Promising Molecular Marker and Therapeutic Target for Hepatocellular Carcinoma. Eva Davis, et al. Cancers (Basel). 2025 Apr;17(8). PMC12025727, F3
Text mining of the figure suggests these Homo sapiens genes: PPARA, TRAF2, FASN

Caption: Mechanisms by which AEG-1 induces MASH. By using LXXLL motif, AEG-1 binds to RXR, thereby inhibiting PPARA and decreasing fatty acid β-oxidation. AEG-1 binds to mRNAs encoding lipogenic enzymes, such as fatty acid synthase (FASN), and increases their translation, resulting in increased de novo lipogenesis (DNL). Together, these events lead to steatosis. Multiple mechanisms activate NF-κB signaling pathway by AEG-1. AEG-1 binds to p65 subunit of NF-κB and functions as a bridge between NF-κB and basal transcription machinery. AEG-1 is phosphorylated by IKKβ facilitating nuclear translocation of NF-κB. AEG-1 interacts with upstream ubiquitinated molecules of NF-κB pathway, such as TRAF2 and RIP1. Activation of NF-κB leads to increased inflammation. Figure created in BioRender (https://www.biorender.com/)
